MetaCyc pathway class: Butanediol Biosynthesis

ModelSEED biochemistry holds 10 reactions in this class.

Broader classes: Fermentation to Alcohols; ; Generation of Precursor Metabolite and Energy

Narrower classes: 2,3-Butanediol Degradation

Pathways whose reactions all fall in this class (10):
- (R,R)-butanediol biosynthesis (2 reactions)
- (R,R)-butanediol degradation (2 reactions)
- (S,S)-butanediol biosynthesis (1 reactions)
- (S,S)-butanediol degradation (1 reactions)
- meso-butanediol biosynthesis I (1 reactions)
- meso-butanediol biosynthesis II (1 reactions)
- pyruvate fermentation to (R)-acetoin I (3 reactions)
- pyruvate fermentation to (R)-acetoin II (2 reactions)
- pyruvate fermentation to (S)-acetoin (3 reactions)
- superpathway of (R,R)-butanediol biosynthesis (6 reactions)